A mathematical model (Escherichia coli)

Compartments: cell (size 1.41) GO:0005623

Species
- AA: initial 2.5e-06; UniProt P07363 cheA
- AAp: initial 0; UniProt P07363 cheA
- W: initial 5e-06; UniProt P0A964 cheW
- WAA: initial 0; UniProt P07363 cheA; UniProt P0A964 cheW
- WAAp: initial 0; UniProt P07363 cheA; UniProt P0A964 cheW
- WWAA: initial 0; UniProt P0A964 cheW; UniProt P07363 cheA
- WWAAp: initial 0; UniProt P0A964 cheW; UniProt P07363 cheA
- TT: initial 2.5e-06; UniProt P07017 tar
- TTW: initial 0; UniProt P0A964 cheW; UniProt P07017 tar
- TTWW: initial 0; UniProt P0A964 cheW; UniProt P07017 tar
- TTWAA: initial 0; UniProt P0A964 cheW; UniProt P07363 cheA; UniProt P07017 tar
- TTWAAp: initial 0; UniProt P0A964 cheW; UniProt P07363 cheA; UniProt P07017 tar
- TTAA: initial 0; UniProt P07363 cheA; UniProt P07017 tar
- TTAAp: initial 0; UniProt P07363 cheA; UniProt P07017 tar
- TTWWAA: initial 0; UniProt P0A964 cheW; UniProt P07363 cheA; UniProt P07017 tar
- TTWWAAp: initial 0; UniProt P0A964 cheW; UniProt P07363 cheA; UniProt P07017 tar
- Y: initial 1e-05; UniProt P0AE67 cheY
- Yp: initial 0; UniProt P0AE67 cheY
- Z: initial 2e-05; UniProt P0A9H9 cheZ
- B: initial 2e-06; UniProt P07330 cheB
- Bp: initial 0; UniProt P07330 cheB
- setYp: symbol SetYp; initial 1.63e-06; UniProt P0AE67 cheY

Reactions
1. complex_r1: TTW <=> TT + W
   rate = cell * (k1 * TTW - k2 * TT * W)
   with k1 = 0.00365 persec, k2 = 1e+06 perMpersec
   GO:0006461, GO:0043241
2. complex_r2: WAA <=> W + AA
   rate = cell * (k1 * WAA - k2 * W * AA)
   with k1 = 0.00894 persec, k2 = 1e+06 perMpersec
   GO:0043241, GO:0006461
3. complex_r3: TTWAA <=> TT + WAA
   rate = cell * (k1 * TTWAA - k2 * TT * WAA)
   with k1 = 297 persec, k2 = 1e+06 perMpersec
   GO:0043241, GO:0006461
4. complex_r4: TTWWAA <=> TTW + WAA
   rate = cell * (k1 * TTWWAA - k2 * TTW * WAA)
   with k1 = 0.64 persec, k2 = 1e+06 perMpersec
   GO:0043241, GO:0006461
5. complex_r5: TTWWAA <=> TTWW + AA
   rate = cell * (k1 * TTWWAA - k2 * TTWW * AA)
   with k1 = 0.112 persec, k2 = 1e+06 perMpersec
   GO:0043241, GO:0006461
6. complex_r6: TTWWAA <=> TT + WWAA
   rate = cell * (k1 * TTWWAA - k2 * TT * WWAA)
   with k1 = 0.0229 persec, k2 = 1e+06 perMpersec
   GO:0043241, GO:0006461
7. complex_r7: TTAA <=> TT + AA
   rate = cell * (k1 * TTAA - k2 * TT * AA)
   with k1 = 39.3 persec, k2 = 1e+06 perMpersec
   GO:0043241, GO:0006461
8. complex_r8: TTWAA <=> TTW + AA
   rate = cell * (k1 * TTWAA - k2 * TTW * AA)
   with k1 = 727 persec, k2 = 1e+06 perMpersec
   GO:0043241, GO:0006461
9. complex_r9: TTWWAA <=> TTWAA + W
   rate = cell * (k1 * TTWWAA - k2 * TTWAA * W)
   with k1 = 7.87e-06 persec, k2 = 1e+06 perMpersec
   GO:0043241, GO:0006461
10. complex_r10: TTWW <=> TTW + W
   rate = cell * (k1 * TTWW - k2 * TTW * W)
   with k1 = 0.0511 persec, k2 = 1e+06 perMpersec
   GO:0043241, GO:0006461
11. complex_r11: WWAA <=> W + WAA
   rate = cell * (k1 * WWAA - k2 * W * WAA)
   with k1 = 0.102 persec, k2 = 1e+06 perMpersec
   GO:0043241, GO:0006461
12. complex_r12: TTWAA <=> TTAA + W
   rate = cell * (k1 * TTWAA - k2 * TTAA * W)
   with k1 = 0.0676 persec, k2 = 1e+06 perMpersec
   GO:0043241, GO:0006461
13. phosphorylation_r1: TTWWAA => TTWWAAp
   rate = cell * k1 * TTWWAA
   with k1 = 15.5 persec
   GO:0016310
14. phosphorylation_r2: AA => AAp
   rate = cell * k1 * AA
   with k1 = 0.0227 persec
   GO:0016310
15. phosphorylation_r3: WAA => WAAp
   rate = cell * k1 * WAA
   with k1 = 0.0227 persec
   GO:0016310
16. phosphorylation_r4: WWAA => WWAAp
   rate = cell * k1 * WWAA
   with k1 = 0.0227 persec
   GO:0016310
17. phosphorylation_r5: TTAA => TTAAp
   rate = cell * k1 * TTAA
   with k1 = 0.0227 persec
   GO:0016310
18. phosphorylation_r6: TTWAA => TTWAAp
   rate = cell * k1 * TTWAA
   with k1 = 0.0227 persec
   GO:0016310
19. phosphorylation_r7: Y => Yp
   rate = cell * k1 * Y
   with k1 = 0.00124 persec
   GO:0016310
20. phosphorylation_r8: Yp => Y
   rate = cell * k1 * Yp
   with k1 = 0.037 persec
   GO:0016311
21. phosphorylation_r9: Yp + Z => Y + Z
   rate = cell * k1 * Yp * Z
   with k1 = 500000 perMpersec
   GO:0016311
22. phosphorylation_r10: Bp => B
   rate = cell * k1 * Bp
   with k1 = 0.35 persec
   GO:0016311
23. phosphotransfer_r1: B + AAp => Bp + AA
   rate = cell * k1 * B * AAp
   with k1 = 6e+06 perMpersec
   GO:0016780
24. phosphotransfer_r2: B + WAAp => Bp + WAA
   rate = cell * k1 * B * WAAp
   with k1 = 6e+06 perMpersec
   GO:0016780
25. phosphotransfer_r3: B + WWAAp => Bp + WWAA
   rate = cell * k1 * B * WWAAp
   with k1 = 6e+06 perMpersec
   GO:0016780
26. phosphotransfer_r4: B + TTAAp => Bp + TTAA
   rate = cell * k1 * B * TTAAp
   with k1 = 6e+06 perMpersec
   GO:0016780
27. phosphotransfer_r5: B + TTWAAp => Bp + TTWAA
   rate = cell * k1 * B * TTWAAp
   with k1 = 6e+06 perMpersec
   GO:0016780
28. phosphotransfer_r6: B + TTWWAAp => Bp + TTWWAA
   rate = cell * k1 * B * TTWWAAp
   with k1 = 6e+06 perMpersec
   GO:0016780
29. phosphotransfer_r7: Y + AAp => Yp + AA
   rate = cell * k1 * Y * AAp
   with k1 = 3e+07 perMpersec
   GO:0016780
30. phosphotransfer_r8: Y + WAAp => Yp + WAA
   rate = cell * k1 * Y * WAAp
   with k1 = 3e+07 perMpersec
   GO:0016780
31. phosphotransfer_r9: Y + WWAAp => Yp + WWAA
   rate = cell * k1 * Y * WWAAp
   with k1 = 3e+07 perMpersec
   GO:0016780
32. phosphotransfer_r10: Y + TTAAp => Yp + TTAA
   rate = cell * k1 * Y * TTAAp
   with k1 = 3e+07 perMpersec
   GO:0016780
33. phosphotransfer_r11: Y + TTWAAp => Yp + TTWAA
   rate = cell * k1 * Y * TTWAAp
   with k1 = 3e+07 perMpersec
   GO:0016780
34. phosphotransfer_r12: Y + TTWWAAp => Yp + TTWWAA
   rate = cell * k1 * Y * TTWWAAp
   with k1 = 3e+07 perMpersec
   GO:0016780

Rules and equations
- Bias = 1 - Yp^Hill / (2.333 * SetYp^Hill + Yp^Hill)

Parameters
Hill = 4

This is Bray1995_chemotaxis_receptorlinkedcomplex (BioModels BIOMD0000000200).

Organism: Escherichia coli
Publication: PMID 8573792
Annotated as: KEGG eco02030, GO:0006935